RANBP9: innate immunity interactions
Curated in InnateDB. Organism: Homo sapiens.

AXL interacts with RANBP9 (physical association). two hybrid, PMID 15964779; coimmunoprecipitation, epithelial cell, colorectal adenocarcinoma cell line, PMID 15964779; two hybrid, PMID 12470648
DYRK1B interacts with RANBP9 (physical association). anti bait coimmunoprecipitation, PMID 14500717; affinity chromatography technology, PMID 14500717
RANBP9 interacts with Clec7a (physical association). two hybrid, PMID 16870151; pull down, PMID 16870151; coimmunoprecipitation, kidney cell line, PMID 16870151
TYRO3 interacts with RANBP9 (physical association). two hybrid, PMID 12470648